Pathway figure: Targeting the non-classical estrogen pathway in neurodegenerative diseases and brain injury disorders
Paper: Targeting the non-classical estrogen pathway in neurodegenerative diseases and brain injury disorders. Zsombor Koszegi, et al. Front Endocrinol (Lausanne). 2022;13:999236. PMC9521328, F1

Caption: Summary diagram of the classical and non-classical modes of estrogen action. In the classical pathway, E2 crosses the plasma membrane by diffusion and binds to the estrogen receptor (ER) and forms an E2-receptor complex, which dimerizes and translocates to the nucleus to regulate gene transcription through an estrogen response element (ERE) dependent manner. In the non-classical pathway, E2 interacts with membrane bound estrogen receptors (mER), G-protein coupled estrogen receptors (GPER), ER-X, or classic ER (ERα/β) and activates kinases and second messenger signaling pathways to phosphorylate transcription factors (TF) or coactivators to influence gene transcription in the nucleus via a non-ERE-dependent manner. The resultant effect of activating these pathways is neuroprotection, modulating plasticity and cognition as well as maintenance of homeostasis. However, the extent to which the non-classical and classical pathways crosstalk or interact with each other is not known. It is likely that both pathways contribute to neuroprotection and homeostasis. RAS, Ras small GTPase, RAF, Raf kinase, MEK, mitogen-activated protein kinase, ERK1/2, extracellular signal-regulated kinase 1/2, cAMP, cyclic adenosine monophosphate, PKA, protein kinase A, CREB, cAMP-responsive element-binding protein, PI3K, phosphatidylinositol-3 kinase, IKKs, IκB kinases, NFκB, nuclear factor kappa-light-chain-enhancer of activated B cells, coA, coactivator.
